A mathematical model

Component C1
  values: C1 = 0.25
  d(C1)/dtime = O2C1 * Ca * O2 + C2C1 * C2 - (C1O2 * C1 + C1C2 * C1)
Component C2
  values: C2 = 0.25
  d(C2)/dtime = C1C2 * C1 - C2C1 * C2
Component O1
  values: O1 = 0.25
  d(O1)/dtime = O2O1 * O2 - O1O2 * Ca * O1
Component O2
  values: O2 = 0.25
  d(O2)/dtime = O1O2 * Ca * O1 + C1O2 * C1 - (O2O1 * O2 + O2C1 * Ca * O2)
Component reaction_constants
  values: C1C2 = 60.8 first order rate constant, C2C1 = 198 first order rate constant, O1O2 = 2.41 second order rate constant, O2O1 = 85.1 first order rate constant, C1O2 = 2277 first order rate constant, O2C1 = 2.62 second order rate constant, Ca = 50 micromolar

This is Markovian Models of Low and High Activity Levels of Cardiac Ryanodine Receptors (CellML model, repository ModelEngineering/ExplorerSB).

Publication: PMID 11371448

This CellML model represents the 'H2' Markovian model of the RyR channel activity. The model runs in both OpenCell and COR and the units are consistent. Unfortunately, there are no comparable figures in the published paper for a curation check of the CellML model results.
ABSTRACT: The modal gating behavior of single sheep cardiac sarcoplasmic reticulum (SR) Ca2+-release/ryanodine receptor (RyR) channels was assessed. We find that the gating of RyR channels spontaneously shifts between high (H) and low (L) levels of activity and inactive periods where no channel openings are detected (I). Moreover, we find that there is evidence for multiple gating modes within H activity, which we term H1 and H2 mode. Our results demonstrate that the underlying mechanisms regulating gating are similar in native and purified channels. Dwell-time distributions of L activity were best fitted by three open and five closed significant exponential components whereas dwell-time distributions of H1 activity were best fitted by two to three open and four closed significant exponential components. Increases in cytosolic [Ca2+] cause an increase in open probability (Po) within L activity and an increase in the probability of occurrence of H activity. Open lifetime distributions within L activity were Ca2+ independent whereas open lifetime distributions within H activity were Ca2+ dependent. This study is the first attempt to estimate RyR single-channel kinetic parameters from sequences of idealized dwell-times and to develop kinetic models of RyR gating using the criterion of maximum likelihood. We propose distinct kinetic schemes for L, H1, and H2 activity that describe the major features of sheep cardiac RyR channel gating at these levels of activity.
The original paper reference is cited below:
Markovian Models Of Low And High Activity Levels Of Cardiac Ryanodine Receptors, Elena Saftenku, Alan J. Williams and Rebecca Sitsapesan, 2001, Biophysical Journal, 80, 2727-2741. PubMed ID: 11371448